Pathway figure: Arabidopsis FHY3 Specifically Gates Phytochrome Signaling to the Circadian Clock
Paper: Arabidopsis FHY3 Specifically Gates Phytochrome Signaling to the Circadian Clock. Trudie Allen, et al. Plant Cell. 2006 Oct;18(10):2506-2516. PMC1626623, F8
Possible Homo sapiens genes, matched automatically to the figure's text: ELF3

Caption: Scheme Demonstrating the Possible Sites of Action of FHY3, TIC, and ELF3 in the Gating of Signals from the Phytochrome (PHY) and Cryptochrome (CRY) Photoreceptors.FHY3 acts to gate signals on a branch of the red light pathway mediating light input to the clock. TIC and ELF3 affect all light-signaling pathways tested. TIC and ELF3 together may act to gate both the red and blue light input pathways upstream of a divergence of a branch mediating photomorphogenic responses (light inhibition of hypocotyl elongation and direct induction of CAB2 gene expression) and a branch mediating light input to the clock.
